usp48 (ZFIN:ZDB-GENE-050522-197)
Organism: Danio rerio
Type: Gene Ontology causal activity model

Annotated activities:
- usp48 acts causally upstream of or within cranial skeletal system development [mutant phenotype: PMID 28450118]